Pathway figure: NPY/NPF-related FLP-34 neuropeptides and serotonin act in the same genetic pathway to regulate diacetyl learning
Paper: NPY/NPF-Related Neuropeptide FLP-34 Signals from Serotonergic Neurons to Modulate Aversive Olfactory Learning in Caenorhabditis elegans. Melissa Fadda, et al. J Neurosci. 2020 Jul 29;40(31):6018-6034. PMC7392509, F8
Text mining of the figure suggests these Caenorhabditis elegans genes: odr-10, mod-1, npr-11, flp-34, tph-1

Caption: NPY/NPF-related FLP-34 neuropeptides and serotonin act in the same genetic pathway to regulate diacetyl learning. A, Both npr-11 and tph-1 mutants display learning defects compared with WT animals, the defect of tph-1 being more severe. An npr-11;tph-1 double mutant does not display an additive learning defect compared with the single mutants, suggesting that npr-11 and serotonin signaling act in the same pathway to mediate diacetyl learning. Two-way ANOVA revealed a significant effect of genotypes (F(3,47) = 5.888, p = 0.0017), of behavioral treatments (F(1,47) = 140.2, p < 0.0001), and of interaction between genotypes and behavioral treatments (F(3,47) = 8.950, p < 0.0001). Data were analyzed by Sidak's and Tukey's post hoc test (n ≥ 5). Boxplots represent 25th (lower boundary) and 75th (upper boundary) percentiles. The 50th percentile (line) indicates the median. Whiskers represent the minimum and maximum values. Black dots represent individual CIs. *p < 0.5, **p < 0.01, ***p < 0.001, ****p < 0.0001. ns, not significant. B, Model for NPR-11-mediated diacetyl learning based on data from this paper (black) and previously reported findings (gray; see Discussion). Diacetyl is sensed by the ODR-10 receptor in AWA sensory neurons (). AWA activation is transmitted via electrical synapses to the AIA interneurons that express NPR-11 (). The absence of food leads to a food-deprived state that is perceived by a three-neuron-type circuit consisting of dopaminergic (dop), RIC, and SIA neurons (). The absence of food leads to dopamine signaling inhibition and, in turn, to CREB-regulated gene expression in SIA neurons (). By unknown mechanisms, food deprivation may trigger the release of serotonin and FLP-34 neuropeptides from one or more serotonergic neurons. The NPY/NPF-like FLP-34 neuropeptides signal to AIA by activating NPR-11 in these neurons, which are required for diacetyl learning. Serotonin (5HT) may activate the MOD-1 serotonin-gated chloride channel (). Red shading represents the part of the circuit activated by diacetyl perception. Blue shading represents the part activated by food deprivation. The two circuits converge on AIA, where diacetyl aversive memory is probably formed.
